Curated chemical-gene interactions, Comparative Toxicogenomics Database
Organism: Homo sapiens

The compound results in increased expression of protein:
- INS (PMID 19789415)

Effects on cell and tissue processes:
- the compound results in decreased regulation of blood pressure, in Cardiovascular System (PMID 19247267, 19627177, 19789415)
- the compound results in decreased regulation of blood pressure, in Blood Vessels (PMID 15038948)
- the compound promotes the reaction [Nitroglycerin results in increased vasodilation], in Brachial Artery (PMID 19247267)
- the compound results in increased vasodilation, in Brachial Artery (PMID 19247267)

Compound: indapamide, perindopril drug combination (MeSH C494243)
